OptFlux repository model iLC915: Inositol phosphate metabolism
Organism: Komagataella phaffii GS115
20 reactions and 16 genes.

1. 1D-myo-inositol-3-phosphate lyase (isomerizing) (r998)
   alpha-D-Glucose 6-phosphate_C6H13O9P → 1D-myo-Inositol 3-phosphate_C6H13O9P  (cytoplasm)
   Genes: PAS_chr2-2_0113

2. 1D-myo-Inositol 3-phosphate phosphohydrolase (r712)
   H2O_H2O + 1D-myo-Inositol 3-phosphate_C6H13O9P → Orthophosphate_H3PO4 + myo-Inositol_C6H12O6  (cytoplasm)
   Genes: PAS_chr4_0730

3. 1D-myo-Inositol 4-phosphate phosphohydrolase (r711)
   H2O_H2O + myo-Inositol 4-phosphate_C6H13O9P ⇌ Orthophosphate_H3PO4 + myo-Inositol_C6H12O6  (cytoplasm)
   Genes: (PAS_chr2-1_0178 or PAS_chr2-1_0178) or PAS_chr2-1_0424

4. D-myo-Inositol-1,4-bisphosphate 1-phosphohydrolase (r731)
   H2O_H2O + 1D-myo-Inositol 1,4-bisphosphate_C6H14O12P2 ⇌ Orthophosphate_H3PO4 + myo-Inositol 4-phosphate_C6H13O9P  (cytoplasm)
   Genes: ((PAS_chr2-1_0178 or PAS_chr2-1_0178) or PAS_chr2-1_0424) or PAS_chr3_0281

5. ATP:myo-inositol 1-phosphotransferase (r582)
   myo-Inositol_C6H12O6 + ATP_C10H16N5O13P3 ⇌ ADP_C10H15N5O10P2 + Inositol 1-phosphate_C6H13O9P  (cytoplasm)

6. 1D-myo-Inositol 1-phosphate phosphohydrolase (r710)
   H2O_H2O + Inositol 1-phosphate_C6H13O9P → Orthophosphate_H3PO4 + myo-Inositol_C6H12O6  (cytoplasm)
   Genes: PAS_chr4_0730

7. CDP-diacylglycerol:myo-inositol 3-phosphatidyltransferase (r660)
   CDP-diacylglycerol_C14H19N3O15P2R2 + myo-Inositol_C6H12O6 → 1-Phosphatidyl-D-myo-inositol_C11H17O13PR2 + CMP_C9H14N3O8P  (cytoplasm)
   Genes: PAS_chr2-1_0695

8. 1-Phosphatidyl-D-myo-inositol inositolphosphohydrolase (r971)
   1-Phosphatidyl-D-myo-inositol_C11H17O13PR2 + H2O_H2O → 1,2-Diacyl-sn-glycerol_C5H6O5R2 + Inositol 1-phosphate_C6H13O9P  (cytoplasm)
   Genes: PAS_chr4_0907

9. ATP:1-Phosphatidyl-1D-myo-inositol 4-phosphotransferase (r583)
   1-Phosphatidyl-D-myo-inositol_C11H17O13PR2 + ATP_C10H16N5O13P3 → ADP_C10H15N5O10P2 + 1-Phosphatidyl-1D-myo-inositol 4-phosphate_C11H18O16P2R2  (cytoplasm)
   Genes: PAS_chr1-4_0380 or PAS_chr1-3_0100

10. phosphoinositide 5-phosphatase (r716)
   H2O_H2O + 1-Phosphatidyl-1D-myo-inositol 4-phosphate_C11H18O16P2R2 → 1-Phosphatidyl-D-myo-inositol_C11H17O13PR2 + Orthophosphate_H3PO4  (cytoplasm)
   Genes: PAS_chr1-4_0617

11. UDP-N-acetyl-D-glucosamine:phosphatidylinositol N-acetyl-D-glucosaminyltransferase (r460)
   1-Phosphatidyl-D-myo-inositol_C11H17O13PR2 + UDP-N-acetyl-D-glucosamine_C17H27N3O17P2 ⇌ UDP_C9H14N2O12P2 + N-Acetyl-D-glucosaminylphosphatidylinositol_C19H30NO18PR2  (cytoplasm)
   Genes: PAS_chr2-1_0303

12. ATP:1-phosphatidyl-1D-myo-inositol 3-phosphotransferase (r559)
   1-Phosphatidyl-D-myo-inositol_C11H17O13PR2 + ATP_C10H16N5O13P3 → ADP_C10H15N5O10P2 + 1-Phosphatidyl-1D-myo-inositol 3-phosphate_C11H18O16P2R2  (cytoplasm)
   Genes: PAS_chr4_0478

13. ATP:1-phosphatidyl-1D-myo-inositol-4,5-bisphosphate (r732)
   H2O_H2O + 1-Phosphatidyl-1D-myo-inositol 3-phosphate_C11H18O16P2R2 → 1-Phosphatidyl-D-myo-inositol_C11H17O13PR2 + Orthophosphate_H3PO4  (cytoplasm)
   Genes: PAS_chr3_0354

14. ATP:1-phosphatidyl-1D-myo-inositol-4-phosphate 5-phosphotransferase (r584)
   1-Phosphatidyl-1D-myo-inositol 4-phosphate_C11H18O16P2R2 + ATP_C10H16N5O13P3 → ADP_C10H15N5O10P2 + 1-Phosphatidyl-D-myo-inositol 4,5-bisphosphate_C11H19O19P3R2  (cytoplasm)
   Genes: PAS_chr1-1_0457

15. Phosphatidyl-myo-inositol-4,5-bisphosphate 4-phosphohydrolase (r715)
   H2O_H2O + 1-Phosphatidyl-D-myo-inositol 4,5-bisphosphate_C11H19O19P3R2 → 1-Phosphatidyl-1D-myo-inositol 4-phosphate_C11H18O16P2R2 + Orthophosphate_H3PO4  (cytoplasm)
   Genes: PAS_chr1-4_0617

16. 1-Phosphatidyl-1D-myo-inositol-4,5-bisphosphate (r738)
   H2O_H2O + 1-Phosphatidyl-D-myo-inositol 4,5-bisphosphate_C11H19O19P3R2 → 1,2-Diacyl-sn-glycerol_C5H6O5R2 + D-myo-Inositol 1,4,5-trisphosphate_C6H15O15P3  (cytoplasm)
   Genes: PAS_chr4_0700

17. D-myo-Inositol 1,4,5-trisphosphate (r718)
   H2O_H2O + D-myo-Inositol 1,4,5-trisphosphate_C6H15O15P3 → Orthophosphate_H3PO4 + 1-Phosphatidyl-D-myo-inositol 4,5-bisphosphate_C11H19O19P3R2  (cytoplasm)
   Genes: PAS_chr1-4_0617

18. D-myo-Inositol-1,4,5-trisphosphate 5-phosphohydrolase (r730)
   H2O_H2O + D-myo-Inositol 1,4,5-trisphosphate_C6H15O15P3 → Orthophosphate_H3PO4 + 1D-myo-Inositol 1,4-bisphosphate_C6H14O12P2  (cytoplasm)
   Genes: ((PAS_chr2-1_0178 or PAS_chr2-1_0178) or PAS_chr2-1_0424) or PAS_chr3_0281

19. ATP:1D-myo-inositol-1,4,5-trisphosphate 6-phosphotransferase (r561)
   D-myo-Inositol 1,4,5-trisphosphate_C6H15O15P3 + ATP_C10H16N5O13P3 → ADP_C10H15N5O10P2 + 1D-myo-Inositol 1,4,5,6-tetrakisphosphate_C6H16O18P4  (cytoplasm)
   Genes: PAS_chr1-4_0293

20. 1D-myo-Inositol 1,4,5,6-tetrakisphosphate (r717)
   H2O_H2O + 1D-myo-Inositol 1,4,5,6-tetrakisphosphate_C6H16O18P4 → D-myo-Inositol 1,4,5-trisphosphate_C6H15O15P3 + ATP_C10H16N5O13P3  (cytoplasm)
   Genes: PAS_chr1-4_0617